Organism: Homo sapiens

Regulation collected from pathway and interaction resources:
MAPK3 (Mitogen-activated protein kinase 3) acts on [this gene product] [PhosphoSite; PMID 34010639]
SIK1 (Serine/threonine-protein kinase SIK1) inhibits [this gene product] [SIGNOR, iPTMnet; PMID 16817901]
Signalling regulators without a cited paper, each acts on [this gene product]: MAPK1 [PhosphoSite]
AR (Androgen receptor) regulates transcription of [this gene product] [HTRIdb; PMID 20610535]
E2F4 (Transcription factor E2F4) regulates transcription of [this gene product] [HTRIdb; PMID 17531812]
FOXP3 (Forkhead box protein P3) regulates transcription of [this gene product] [HTRIdb; PMID 20554955]
TP53 (Cellular tumor antigen p53) induces transcription of [this gene product] [HTRI, HTRIdb, DoRothEA confidence D; PMID 16980608]
Phosphorylation at Ser162 by SIK1 [SIGNOR; PMID 16817901]
Phosphorylation at Ser391 by MAPK3 [PhosphoSite]; MAPK1 [PhosphoSite]
Binding partners, no direction known: YWHAG [HINT, HPRD, IntAct, SPIKE; PMID 33961781, 35271311, 15324660, 20936779]

Intercellular roles and location: intracellular

Target: CRTC3
Identifier: Q6UUV7
Protein name: CREB-regulated transcription coactivator 3